Data on one enzyme class from the literature (BRENDA)
Reaction: 2 mono-beta-D-galactosyldiacylglycerol = acylmono-beta-D-galactosyldiacylglycerol + mono-beta-D-galactosylacylglycerol

Natural substrates and products:
- mono-beta-D-galactosyldiacylglycerol -> acylmono-beta-D-galactosyl-diacylglycerol + mono-beta-D-galactosylacylglycerol; Spinacia oleracea, Vicia faba [Heemskerk 1986, Heinz 1973]

Substrates and products:
- di-D-galactosyldiacylglycerol + mono-beta-D-galactosyldiacylglycerol -> ?; Vicia faba [Heinz 1973]

Localisation:
- chloroplast outer membrane; Spinacia oleracea [Heemskerk 1986]
- soluble; Vicia faba [Heinz 1973]

Source tissue:
- leaf; Vicia faba [Heinz 1973]

pH optimum:
- 5.4; Vicia faba [Heinz 1973]

Temperature optimum:
- 25 °C (assay at); Vicia faba [Heinz 1973]

Purification:
- partial; Vicia faba [Heinz 1973]

Enzyme: EC 2.3.1.134: galactolipid O-acyltransferase.
Class: Transferases > Acyltransferases > Transferring groups other than aminoacyl groups
Synonyms: galactolipid:galactolipid acyltransferase
KEGG pathways: Glycerolipid metabolism
Protein:
- Spinacia oleracea, Vicia faba [Heemskerk 1986, Heinz 1973]

References:
[Heemskerk 1986] Heemskerk, J.W.M.; Wintermans, J.F.G.M.; Joyard, J.; Block, M.A.; Dorne, A.J.; Douce, R. Localization of galactolipid:galactolipid galactosyltransferase and acyltransferase in outer envelope membrane of spinach chloroplasts (1986), Biochim. Biophys. Acta, 877, 281-289.
[Heinz 1973] Heinz, E. Some properties of the acyl galactosyl diglyceride-forming enzyme from leaves (1973), Z. Pflanzenphysiol., 69, 359-376.